cholanic acid
Canis lupus familiaris, Comparative Toxicogenomics Database, MeSH C007036

Cholanic acid results in decreased activity of protein:
- DHRS4 (PMID 17827741)
